MNXR180874: phospholipase A2 (18:1(11Z)/18:2(9Z,12Z))

Reaction: 1-Acyl-sn-glycero-3-phosphoethanolamine (18:1(11Z)) (MNXM145879) + linoleic acid (all cis C18:2) n-6 (MNXM527963) = 1-(11Z-octadecenoyl)-2-(9Z,12Z-octadecadienoyl)-sn-glycero-3-phosphoethanolamine (MNXM71650) + H2O (WATER)
Not balanced or not checked.
Compounds:
- 1-Acyl-sn-glycero-3-phosphoethanolamine (18:1(11Z)) (MNXM145879; biggM:1agpe18111Z)
- linoleic acid (all cis C18:2) n-6 (MNXM527963; seedM:cpd30347)
- 1-(11Z-octadecenoyl)-2-(9Z,12Z-octadecadienoyl)-sn-glycero-3-phosphoethanolamine (MNXM71650; slm:000031024), C41H76NO8P, charge 0, SMILES CCCCC/C=C\C/C=C\CCCCCCCC(=O)O[C@H](COC(=O)CCCCCCCCC/C=C\CCCCCC)COP(=O)([O-])OCC[NH3+]
- H2O (WATER; mnx:WATER), H2O, charge 0, SMILES [H]O[H]

The same reaction in each source database:
- ModelSEED rxn35188 (phospholipase A2 (18:1(11Z)/18:2(9Z,12Z)); R_PLPSA218111Z1829Z12Z): H2O + phosphatidylethanolamine (18:1(11Z)/18:2(9Z,12Z)) = H+ + 1-Acyl-sn-glycero-3-phosphoethanolamine (18:1(11Z)) + linoleic acid (all cis C18:2) n-6
